Reaction: L-tyrosine-O-phosphate(2-) residue (CHEBI:82620) + water (CHEBI:15377) => hydrogenphosphate (CHEBI:43474) + L-tyrosine residue (CHEBI:46858)

Catalytic residues:
- Gln262 (Gln262 in PDB 1bzc chain A, CATH 3.90.190.10): steric role
- Asp181 (Asp181 in PDB 1bzc chain A, CATH 3.90.190.10): proton shuttle (general acid/base)
- Cys215 (Cys215 in PDB 1bzc chain A, CATH 3.90.190.10): covalent catalysis
- Arg221 (Arg221 in PDB 1bzc chain A, CATH 3.90.190.10): activator, electrostatic stabiliser
- Ser222 (Ser222 in PDB 1bzc chain A, CATH 3.90.190.10): activator, electrostatic stabiliser

Mechanism proposal 1 (rating 3 of 3): The reaction occurs via a double displacement mechanism. First, Cys 215 acts as a nucleophile to attack the phosphate of the phosphotyrosine substrate and displace the tyrosine. Cys 215 is present as a thiolate in the ground state; its pKa is reduced by interactions with Ser 222 and Arg 221. The departing tyrosine leaving group is protonated by Asp 181 acting as a general acid. In the second step, the cysteinyl-phosphate is hydrolysed. Asp 181 deprotonates the nucleophilic water molecule while the negative charge that accumulates on the departing thiolate leaving group is stabilised by a hydrogen bond from Ser 222.
Step 1. 
References: (PMID:9553104); (PMID:12748196); (PMID:8128219); doi:10.1021/jp001575l; (PMID:12188687); (PMID:22698963); (PMID:23239271)

The enzyme is protein-tyrosine-phosphatase non-receptor type 1 (EC 3.1.3.48), M-CSA entry 469. Reference protein: PTPN1 (P18031) of Homo sapiens (Human).
Protein tyrosine phosphatases catalyse the removal of phosphoryl groups from tyrosine residues in proteins. They play important roles in the control of biological processes such as cell cycles and signal transduction pathways. The human tyrosine-protein phosphatase PTPN1 acts as a regulator of endoplasmic reticulum unfolded protein response. Mediates dephosphorylation of EIF2AK3/PERK; inactivating the protein kinase activity of EIF2AK3/PERK. It may also play an important role in CKII- and p60c-src-induced signal transduction cascades, regulate the EFNA5-EPHA3 signaling pathway which modulates cell reorganisation and cell-cell repulsion, and may also regulate the hepatocyte growth factor receptor signaling pathway through dephosphorylation of MET.
